TNFSF11: pathway-derived functional interactions
Reactome functional interaction network. Organism: Homo sapiens.

TNFSF11 inhibits (-) [inhibition] MARK3, MITF.
TNFSF11 is acted on by [catalysis] ADRM1, PSMA1, PSMA2, PSMA3, PSMA4, PSMA5, PSMA6, PSMA7, PSMB1, PSMB2, PSMB3, PSMB4, PSMB5, PSMB6, PSMB7, PSMC1, PSMC2, PSMC3, PSMC4, PSMC5, PSMC6, PSMD1, PSMD11, PSMD12, PSMD13, PSMD14, PSMD2, PSMD3, PSMD6, PSMD7, PSMD8, SEM1.
TNFSF11 is acted on by [expression control] EP300, HNF4A, HNF4G.
TNFSF11 is functionally linked, without direction, to [same complex, same reaction, shared input] BIRC2, BIRC3, MAP3K14, TNFRSF11A, TRAF2, TRAF3.
TNFSF11 is functionally linked, without direction, to [same complex, shared input] TNFRSF11B.
TNFSF11 is functionally linked, without direction, to [same reaction] CSF1, FOS, TRAF6.
TNFSF11 is inhibited by (-) [inhibition] IRF9.